PACSIN1-PICK1 complex
Homo sapiens, CORUM

The PACSIN1-PICK1 complex is required for the activity-dependent internalization of AMPARs and for the expression of long-term depression in the cerebellum. The interaction between PICK1 and PACSIN1 is regulated by PACSIN1 phosphorylation.

Functions: endocytosis; perinuclear region of cytoplasm; long-term synaptic depression
Cell line: HEK 293T cells
Purification: anti tag coimmunoprecipitation; fluorescence microscopy
Reference: PMID 23918399

Subunits (2):
- PACSIN1 (protein kinase C and casein kinase substrate in neurons 1): Protein kinase C and casein kinase substrate in neurons protein 1
- PICK1 (protein interacting with PRKCA 1): PRKCA-binding protein
